# SLC9 family of sodium/hydrogen exchangers
Class: transporter

Members:
1. Sodium/hydrogen exchanger 1: SLC9A1 (solute carrier family 9 member A1)
2. Sodium/hydrogen exchanger 2: SLC9A2 (solute carrier family 9 member A2)
3. Sodium/hydrogen exchanger 3: SLC9A3 (solute carrier family 9 member A3)
4. Sodium/hydrogen exchanger 4: SLC9A4 (solute carrier family 9 member A4)
5. Sodium/hydrogen exchanger 5: SLC9A5 (solute carrier family 9 member A5)
6. Sodium/hydrogen exchanger 6: SLC9A6 (solute carrier family 9 member A6)
7. Sodium/hydrogen exchanger 7: SLC9A7 (solute carrier family 9 member A7)
8. Sodium/hydrogen exchanger 8: SLC9A8 (solute carrier family 9 member A8)
9. Sodium/hydrogen exchanger 9: SLC9A9 (solute carrier family 9 member A9)
10. solute carrier family 9 member B1: SLC9B1 (solute carrier family 9 member B1)
11. solute carrier family 9 member B2: SLC9B2 (solute carrier family 9 member B2)
12. Sodium/hydrogen exchanger 10: SLC9C1 (solute carrier family 9 member C1)
13. Sodium/hydrogen exchanger 11: SLC9C2 (solute carrier family 9 member C2 (putative))